RHEA:50168: N-(5Z,8Z,11Z,14Z)-eicosatetraenoyl-glycine + O2 = N-(12S)-hydroperoxy-(5Z,8Z,10E,14Z)-eicosatetraenoyl-glycine

Left side:
- N-(5Z,8Z,11Z,14Z)-eicosatetraenoyl-glycine [N-arachidonoylglycinate]: CHEBI:59002; formula C22H34NO3, charge -1; SMILES CCCCC/C=C\C/C=C\C/C=C\C/C=C\CCCC(=O)NCC(=O)[O-]
- O2 [dioxygen]: CHEBI:15379; formula O2, charge 0; SMILES O=O
Right side:
- N-(12S)-hydroperoxy-(5Z,8Z,10E,14Z)-eicosatetraenoyl-glycine [N-[(12S)-hydroperoxy-(5Z,8Z,10E,14Z)-icosatetraenoyl]glycinate]: CHEBI:132073; formula C22H34NO5, charge -1; SMILES CCCCC/C=C\C[C@@H](/C=C/C=C\C/C=C\CCCC(=O)NCC(=O)[O-])OO
Reaction SMILES (left to right): CCCCC/C=C\C/C=C\C/C=C\C/C=C\CCCC(=O)NCC(=O)[O-].O=O>>CCCCC/C=C\C[C@@H](/C=C/C=C\C/C=C\CCCC(=O)NCC(=O)[O-])OO
Status: approved, chemically balanced.

Enzymes curated in Swiss-Prot (10 proteins, 7 organisms):
- Homo sapiens (Human): ALOX15, Polyunsaturated fatty acid lipoxygenase ALOX15 (P16050; physiological direction left-to-right; by similarity); ALOX12, Polyunsaturated fatty acid lipoxygenase ALOX12 (P18054; physiological direction left-to-right; experimental; PMID:17493578)
- Sus scrofa (Pig): ALOX15, Polyunsaturated fatty acid lipoxygenase ALOX15 (P16469; physiological direction left-to-right; experimental; PMID:17493578)
- Bos taurus (Bovine): ALOX15, Polyunsaturated fatty acid lipoxygenase ALOX15 (P27479; physiological direction left-to-right; by similarity)
- Mus musculus (Mouse): Alox15, Polyunsaturated fatty acid lipoxygenase ALOX15 (P39654; physiological direction left-to-right; by similarity); Alox12, Polyunsaturated fatty acid lipoxygenase ALOX12 (P39655; physiological direction left-to-right; by similarity)
- Oryctolagus cuniculus (Rabbit): ALOX15, Polyunsaturated fatty acid lipoxygenase ALOX15 (P12530; physiological direction left-to-right; by similarity)
- Pongo abelii (Sumatran orangutan) (Pongo pygmaeus abelii): ALOX15, Polyunsaturated fatty acid lipoxygenase ALOX15 (Q5RBE8; physiological direction left-to-right; by similarity)
- Rattus norvegicus (Rat): Alox12, Polyunsaturated fatty acid lipoxygenase ALOX12 (F1LQ70; physiological direction left-to-right; by similarity); Alox15, Polyunsaturated fatty acid lipoxygenase ALOX15 (Q02759; physiological direction left-to-right; by similarity)

Literature: PMID:17493578
